Pathway figure: Model depicting how M-MDSCs regulate alveolar bone loss in ligature-induced periodontitis
Paper: Monocytic myeloid-derived suppressor cells contribute to the exacerbation of bone destruction in periodontitis. Zhaocai Zhou, et al. J Transl Med. 2025;23(NA). PMC11846281, F7
Text mining of the figure suggests these Homo sapiens genes: TNF, IL6, IL1A, IL1B, CD40, ARHGEF7, ASCC1, H3P40, RELA, SYT1, GORASP1, WNK1, NLRP3, STS, PYCARD

Caption: A model depicting how M-MDSCs regulate alveolar bone loss in ligature-induced periodontitis. M-MDSCs expansion in periodontitis promotes inflammation and drives alveolar bone loss via upregulating Neat1, where it exerts its proinflammatory effect by activating NF-κB signaling. Subsequently, the NF-κB-dependent “canonical NLRP3 inflammasome” pathway is activated, leading to increased secretion of proinflammatory cytokines, such as IL-1β, IL-6, and TNF-α
